# L19_leader regulon

Organism: Clostridium novyi NT
Source: RegPrecise 3
Regulator type: RNA regulatory element
Size: 1 genes in 1 operons
Method: comparative genomics reconstruction; positions are relative to the first gene's start codon

Regulated operons:
Operon rplS
  Element: ACGGGCGGTCCTCTG... at -76 (score 17.4)
  rplS (NT01CX_2208): LSU ribosomal protein L19p

Biological process: Ribosome biogenesis
Regulator family: RF00556
Regulog: L19_leader - Clostridiaceae
